kelampayoside A
Sus scrofa, Comparative Toxicogenomics Database, MeSH C101212

Effects on cell and tissue processes:
- [deoxynivalenol affects regulation of metabolic process] which results in decreased abundance of kelampayoside A, in Serum (PMID 35307453)
